MNXR142737: 5mdru1p Demand reaction

Reaction: 5-(methylsulfanyl)-D-ribulose 1-phosphate (MNXM737603) [side 1] = 5-(methylsulfanyl)-D-ribulose 1-phosphate (MNXM737603) [side 2]
Mass and charge balanced. Transport between compartments.

The same reaction in each source database:
- BiGG DM_5mdru1p_c (5mdru1p Demand reaction): 5-Methylthio-5-deoxy-D-ribulose 1-phosphate [model boundary] = 5-Methylthio-5-deoxy-D-ribulose 1-phosphate [cytosol]
- BiGG DRU1Ptex (S-methyl-5-thio-D-ribose 1-phosphate transport via diffusion): 5-Methylthio-5-deoxy-D-ribulose 1-phosphate [extracellular] = 5-Methylthio-5-deoxy-D-ribulose 1-phosphate [cytosol]
